Pathway: pyridoxal 5'-phosphate salvage
Organism: Roseobacter denitrificans (strain ATCC 33942 / OCh 114) (Erythrobacter sp. (strain OCh 114)) (Roseobacter denitrificans)

Class: Cofactor metabolism

Sub-pathway: pyridoxal 5'-phosphate from pyridoxamine 5'-phosphate
Step 1 of 1: Pyridoxine/pyridoxamine 5'-phosphate oxidase, gene pdxH (RD1_3198), UniProt Q163Z1, EC 1.4.3.5
  pyridoxamine 5'-phosphate + O2 + H2O = pyridoxal 5'-phosphate + H2O2 + NH4(+) [RHEA:15817]
  pyridoxine 5'-phosphate + O2 = pyridoxal 5'-phosphate + H2O2 [RHEA:15149]
  Cofactors: FMN
  Evidence for the pathway: by sequence model

Sub-pathway: pyridoxal 5'-phosphate from pyridoxine 5'-phosphate
Step 1 of 1: Pyridoxine/pyridoxamine 5'-phosphate oxidase, gene pdxH (RD1_3198), UniProt Q163Z1, EC 1.4.3.5
  pyridoxamine 5'-phosphate + O2 + H2O = pyridoxal 5'-phosphate + H2O2 + NH4(+) [RHEA:15817]
  pyridoxine 5'-phosphate + O2 = pyridoxal 5'-phosphate + H2O2 [RHEA:15149]
  Cofactors: FMN
  Function: Catalyzes the oxidation of either pyridoxine 5'-phosphate (PNP) or pyridoxamine 5'-phosphate (PMP) into pyridoxal 5'-phosphate (PLP).
  Evidence for the pathway: by sequence model
